A biochemical reaction

## Equation
trans,trans-Farnesyl diphosphate + H2O <=> alpha-Eudesmol + Diphosphate

## Compounds
  H2O (C00001, H2O)
  Diphosphate (C00013, H4P2O7)
  trans,trans-Farnesyl diphosphate (C00448, C15H28O7P2)
  alpha-Eudesmol (C09663, C15H26O)

## Substrate-product pairs
  trans,trans-Farnesyl diphosphate / alpha-Eudesmol (RC02655)

This reaction is (2E,6E)-farnesyl-diphosphate diphosphate-lyase (alpha-eudesmol-forming).
KEGG reaction R09788

## Enzymes
  alpha-eudesmol synthase (EC 4.2.3.85)

## Comment
  beta-eudesmol synthase

## Cross-references
  RHEA: 30954
